Polyprenyl Metabolism in Mycobacterium tuberculosis H37Rv
Subsystem of OptFlux repository model iNJ661m, a genome-scale metabolic model of Mycobacterium tuberculosis H37Rv. It holds 17 reactions and 13 genes.

1. 1 deoxy D xylulose 5 phosphate synthase, EC 2.2.1.7
   Glyceraldehyde-3-phosphate + H + Pyruvate → CO2 + 1-deoxy-D-xylulose-5-phosphate  (cytoplasm)
   Genes: dxs1 [Rv2682c] or dxs2 [Rv3379c]

2. 1 deoxy D xylulose reductoisomerase, EC 1.1.1.267
   1-deoxy-D-xylulose-5-phosphate + H + Nicotinamide-adenine-dinucleotide-phosphate-reduced → 2-C-methyl-D-erythritol-4-phosphate + Nicotinamide-adenine-dinucleotide-phosphate  (cytoplasm)
   Genes: dxr [Rv2870c]

3. 2 C methyl D erythritol 4 phosphate cytidylyltransferase, EC 2.7.7.60
   2-C-methyl-D-erythritol-4-phosphate + CTP + H → 4-cytidine-5-diphospho-2-C-methyl-D-erythritol + Diphosphate  (cytoplasm)
   Genes: ispD [Rv3582c]

4. 4 cytidine 5 diphospho 2 C methyl D erythritol kinase, EC 2.7.1.148
   4-cytidine-5-diphospho-2-C-methyl-D-erythritol + ATP → 2-phospho-4-cytidine-5-diphospho-2-C-methyl-D-erythritol + ADP + H  (cytoplasm)
   Genes: ispE [Rv1011]

5. 2 C methyl D erythritol 2 4 cyclodiphosphate synthase, EC 4.6.1.12
   2-phospho-4-cytidine-5-diphospho-2-C-methyl-D-erythritol → 2-C-methyl-D-erythritol-2-4-cyclodiphosphate + CMP  (cytoplasm)
   Genes: ispF [Rv3581c]

6. 2C methyl D erythritol 2 4 cyclodiphosphate dehydratase
   2-C-methyl-D-erythritol-2-4-cyclodiphosphate + H → 1-hydroxy-2-methyl-2-E-butenyl-4-diphosphate + H2O  (cytoplasm)

7. 1 hydroxy 2 methyl 2 E butenyl 4 diphosphate reductase ipdp, EC 1.17.1.2
   1-hydroxy-2-methyl-2-E-butenyl-4-diphosphate + H + Nicotinamide-adenine-dinucleotide-reduced → H2O + Isopentenyl-diphosphate + Nicotinamide-adenine-dinucleotide  (cytoplasm)

8. Decaprenyl diphosphate synthase
   Farnesyl-diphosphate + 7 Isopentenyl-diphosphate → E-E-E-E-E-E-E-Z-Z-Decaprenyl-diphosphate + 7 Diphosphate  (cytoplasm)

9. decaprenyl diphosphatase
   E-E-E-E-E-E-E-Z-Z-Decaprenyl-diphosphate + H2O → E-E-E-E-E-E-E-Z-Z-decaprenyl-phosphate + H + Phosphate  (cytoplasm)
   Genes: Rv2136c

10. phosphoribose transferase undecaprenyl phosphate
   E-E-E-E-E-E-E-Z-Z-decaprenyl-phosphate + 5-Phospho-alpha-D-ribose-1-diphosphate → decaprenylphosphoryl-beta-D-5-phosphoribose + Diphosphate  (cytoplasm)
   Genes: ubiA [Rv3806c]

11. decaprenylphosphoryl ribose phosphate dephosphatase
   decaprenylphosphoryl-beta-D-5-phosphoribose + H2O → decaprenylphosphoryl-beta-D-5-ribose + Phosphate  (cytoplasm)

12. decaprenylphosphoryl ribose arabinofuranose isomerization
   decaprenylphosphoryl-beta-D-5-ribose ⇌ decaprenylphosphoryl-beta-D-arabinofuranose  (cytoplasm)
   Genes: dprE1 [Rv3790] and dprE2 [Rv3791]

13. undecaprenyl diphosphate synthase
   E-E-E-E-E-E-E-Z-Z-Decaprenyl-diphosphate + Isopentenyl-diphosphate → Diphosphate + Undecaprenyl-diphosphate  (cytoplasm)
   Genes: Rv2361c

14. decaprenyl synthase, EC 2.5.1.91
   Farnesyl-diphosphate + 7 Isopentenyl-diphosphate → all-trans-Decaprenyl-diphosphate + 7 Diphosphate  (cytoplasm)

15. undecaprenyl diphosphate synthase
   all-trans-Decaprenyl-diphosphate + Isopentenyl-diphosphate → Diphosphate + Undecaprenyl-diphosphate  (cytoplasm)
   Genes: Rv2361c

16. geranyltranstransferase, EC 2.5.1.10
   Geranyl-diphosphate + Isopentenyl-diphosphate → Farnesyl-diphosphate + Diphosphate  (cytoplasm)
   Genes: Rv1086

17. isopentenyl diphosphate D isomerase, EC 5.3.3.2
   Isopentenyl-diphosphate ⇌ Dimethylallyl-diphosphate  (cytoplasm)
   Genes: idi [Rv1745c]